Organism: Legionella pneumophila (strain Paris)

Sub-pathway: 3-deoxy-D-manno-octulosonate from D-ribulose 5-phosphate
Step 2 of 3: 2-dehydro-3-deoxyphosphooctonate aldolase, gene kdsA (lpp1185), UniProt Q5X5Y5, EC 2.5.1.55
  D-arabinose 5-phosphate + phosphoenolpyruvate + H2O = 3-deoxy-alpha-D-manno-2-octulosonate-8-phosphate + phosphate [RHEA:14053]
  Location: Cytoplasm
  Evidence for the pathway: by sequence model

Pathway: 3-deoxy-D-manno-octulosonate biosynthesis (carbohydrate biosynthesis) in Legionella pneumophila (strain Paris).
